Curated chemical-gene interactions, Comparative Toxicogenomics Database
Organism: Rattus norvegicus

Effects on cell and tissue processes:
- the compound inhibits the reaction [[Oxygen deficiency co-treated with Glucose deficiency] results in increased cell death], in PC12 Cells (PMID 11779573)

Compound: rasagiline (MeSH C031967)
